Sertraline
organism not stated, Comparative Toxicogenomics Database, MeSH D020280

Interactions in context:
- CYP2D6 protein affects the metabolism of Sertraline (PMID 8885123)
- CYP3A4 protein results in increased metabolism of Sertraline (PMID 10653222)
